MNXR194277: [histone H3]-lysine(4) N-dimethyltransferase

Reaction: N(6),N(6)-dimethyl-L-lysyl(4)-[histone H3] + 2 S-adenosyl-L-homocysteine = L-lysyl(4)-[histone H3] + 2 S-adenosyl-L-methionine
Not balanced or not checked.
EC numbers: 2.1.1.370 ([histone H3]-lysine(4) N-dimethyltransferase)

The same reaction in each source database:
- Rhea 64448: L-lysyl(4)-[histone H3] + 2 S-adenosyl-L-methionine = N(6),N(6)-dimethyl-L-lysyl(4)-[histone H3] + 2 S-adenosyl-L-homocysteine + 2 H(+)
